MNXR160848: Phospholipase A2 (22:6(4Z,7Z,10Z,13Z,16Z,19Z)/18:3(9Z,12Z,15Z)) (phosphatidylcholine)

Reaction: 1-22:6(4Z,7Z,10Z,13Z,16Z,19Z)-2-lysophosphatidylcholine + (9Z,12Z,15Z)-octadecatrienoate = Phosphatidylcholine(22:6(4Z,7Z,10Z,13Z,16Z,19Z)/18:3(9Z,12Z,15Z)) + H2O
Not balanced or not checked.

The same reaction in each source database:
- BiGG PLA2PC_DHA_ALNA_c (Phospholipase A2 (22:6(4Z,7Z,10Z,13Z,16Z,19Z)/18:3(9Z,12Z,15Z)) (phosphatidylcholine)): H+ + Alpha-Linolenic acid, C18:3, n-3 + 1-22:6(4Z,7Z,10Z,13Z,16Z,19Z)-2-lysophosphatidylcholine = H2O H2O + Phosphatidylcholine(22:6(4Z,7Z,10Z,13Z,16Z,19Z)/18:3(9Z,12Z,15Z))
